EC 1.14.13.234: 12-dehydrotetracycline 5-monooxygenase

Reaction catalysed:
- 5a,11a-dehydrotetracycline + NADPH + O2 + H(+) = 5a,11a-dehydrooxytetracycline + NADP(+) + H2O
Comments:
- The enzyme, characterized from the bacterium Streptomyces rimosus, is bifunctional, catalyzing two successive monooxygenation reactions.
- It starts by catalyzing the stereospecific hydroxylation of anhydrotetracycline at C(6) (EC 1.14.13.38).
- If the released product is captured by EC 1.3.98.4 it is reduced to tetracycline.
- However, if the released product is recaptured by OxyS, it performs an additional hydroxylation at C(5), producing 5a,11a-dehydrooxytetracycline, which, following the action of EC 1.3.98.4, becomes oxytetracycline.
Class: Oxidoreductases (EC 1.-.-.-) > Acting on paired donors, with incorporation or reduction of molecular oxygen. The oxygen incorporated need not be derived from O2 (EC 1.14.-.-) > With NADH or NADPH as one donor, and incorporation of one atom of oxygen (EC 1.14.13.-)
Rhea reactions: 5a,11a-dehydrotetracycline + NADPH + O2 + H(+) = 5a,11a-dehydrooxytetracycline + NADP(+) + H2O (RHEA:50388)
Cofactors recorded on its proteins: FAD (1)
Pathways recorded on its proteins:
- Antibiotic biosynthesis; oxytetracycline biosynthesis (1)

Swiss-Prot proteins (1 in 1 organisms):
- Streptomyces rimosus subsp. rimosus (strain ATCC 10970 / DSM 40260 / JCM 4667 / NRRL 2234): oxyS (L8EUQ6)
